Organism: Homo sapiens

Ligands in cell-cell communication lists:
TGFB1 (Transforming growth factor beta-1 proprotein): listed by NicheNet v1; predicted

Receptor: FCN1
Protein name: Ficolin-1